Pathway figure: Novel Triterpenoid Alkaloids With Their Potential Cytotoxic Activity From the Roots of Siraitia grosvenorii
Paper: Novel Triterpenoid Alkaloids With Their Potential Cytotoxic Activity From the Roots of Siraitia grosvenorii . Huijuan Wang, et al. Front Chem. 2022;10:885487. PMC9099095, F7

Caption: Putative biosynthetic pathway of compound 1.
